Deposition of Ionizing Energy leads to decreased, Fertility
Key event relationship 2394, AOP-Wiki
Upstream event: Deposition of Ionizing Energy
Downstream event: decreased, Fertility

Part of:
- Deposition of ionizing energy leads to population decline via impaired meiosis (AOP 396)